Organism: Pseudomonas aeruginosa PAO1
Location: Unknown
Specific function: electron carrier activity, heme binding, cytochrome-c oxidase activity

Gene Ontology:
Function: electron carrier activity; heme binding; cytochrome-c oxidase activity

Protein: Cytochrome c oxidase, cbb3-type, CcoP subunit (ccoP2, PA1555); also called ccoP; fixP